Organism: Homo sapiens

Regulation collected from pathway and interaction resources:
1. SHH (Sonic hedgehog protein) activates [this gene product] [CellTalkDB, Fantom5, HPMR, KEGG, NetPath, Ramilowski2015, STRING, Wang, connectomeDB2020, iTALK; PMID 17086203, 30613383, 16647304]
2. DHH (Desert hedgehog protein) acts on [this gene product] [CellTalkDB, Cellinker, Fantom5, HINT, Ramilowski2015, STRING, connectomeDB2020, iTALK; PMID 20519495]
3. IHH (Indian hedgehog protein) acts on [this gene product] [CellTalkDB, Cellinker, Fantom5, HINT, Ramilowski2015, STRING, connectomeDB2020, iTALK; PMID 20519495]
4. IL12B (Interleukin-12 subunit beta) acts on [this gene product] [Cellinker, Wojtowicz2020; PMID 32822567]
5. LTF (Lactotransferrin) acts on [this gene product] [Cellinker, Wojtowicz2020; PMID 32822567]
6. MPIG6B (Megakaryocyte and platelet inhibitory receptor G6b) acts on [this gene product] [Cellinker, Wojtowicz2020; PMID 32822567]
7. SIGLEC7 (Sialic acid-binding Ig-like lectin 7) acts on [this gene product] [Cellinker, Wojtowicz2020; PMID 32822567]
8. SIGLEC9 (Sialic acid-binding Ig-like lectin 9) acts on [this gene product] [Cellinker, Wojtowicz2020; PMID 32822567]
9. AR (Androgen receptor) regulates transcription of [this gene product] [HTRIdb; PMID 20610535]
10. Binding partners, no direction known: LRIF1 [HPRD, SPIKE; PMID 16169070]

Intercellular roles and location: adhesion, cell adhesion, cell surface, cell surface ligand, extracellular, intracellular, plasma membrane, plasma membrane transmembrane, receptor, receptor regulator, transmembrane, transmembrane predicted
NetPath pathways: Hedgehog
SignaLink pathways: Hedgehog

Target: BOC
Identifier: Q9BWV1
Protein name: Brother of CDO